Organisms with evidence: Arabidopsis thaliana col, Escherichia coli K-12 substr. MG1655, Homo sapiens
Source: MetaCyc

Steps:
1. 2 ATP + L-glutamine + hydrogencarbonate + H2O => L-glutamate + carbamoyl phosphate + 2 ADP + phosphate + 2 H+ (EC 6.3.5.5)
   enzyme: carbamoyl-phosphate synthetase, gene not recorded (protein carbamoyl-phosphate synthetase A large subunit + carbamoyl-phosphate synthetase A small subunit); cofactors: Mg2+; activated by K+; inhibited by tetraethylammonium, triethanolamine, Li+, tris, L-arginine, tetramethylammonium
   enzyme: glutamine-dependent carbamoyl-phosphate synthase [Homo sapiens], encoded by CAD (P27708); located in cytoplasm
   enzyme: carbamoyl-phosphate synthase (glutamine-hydrolysing) [Bacillus subtilis], encoded by pyrAA (BSU15510) + pyrAB (BSU15520)
   enzyme: carbamoyl phosphate synthase [Saccharomyces cerevisiae], encoded by URA2 (YJL130C); inhibited by UTP (allosteric); located in cytosol
   enzyme: carbamoyl phosphate synthetase [Escherichia coli], encoded by carB (b0033) + carA (b0032); cofactors: Mg2+; activated by L-ornithine (allosteric), IMP (allosteric), ammonium (allosteric), K+; inhibited by UMP (allosteric), acivicin, cyanate (competitive), 6-diazo-5-oxo-L-norleucine, L-2-amino-4-oxo-5-chloropentanoate, L-azaserine; located in cytosol
   enzyme: carbamoyl-phosphate synthetase [Saccharomyces cerevisiae], encoded by CPA1 (YOR303W) + CPA2 (YJR109C)
   enzyme: carbamoyl phosphate synthetase [Bacillus subtilis], encoded by carB, carA
2. L-aspartate + carbamoyl phosphate <=> H+ + N-carbamoyl-L-aspartate + phosphate (EC 2.1.3.2)
   enzyme: aspartate transcarbamylase [Thermotoga maritima], encoded by pyrBI (TM_1642)
   enzyme: aspartate carbamoyltransferase [Arabidopsis thaliana], encoded by AT3G20330 (At3g20330)
   enzyme: aspartate carbamoyltransferase [Saccharomyces cerevisiae], encoded by URA2 (YJL130C); activated by UTP (allosteric); located in cytosol
   enzyme: aspartate carbamoyltransferase [Homo sapiens], encoded by CAD (P27708); located in cytoplasm
   enzyme: aspartate carbamoyltransferase [Bacillus subtilis], encoded by pyrB (BSU15490)
   enzyme: aspartate carbamoyltransferase [Escherichia coli], encoded by pyrB (b4245) + pyrI (b4244); activated by ATP (allosteric); inhibited by N-(phosphonacetyl)-L-aspartate (competitive), succinate (competitive), CTP (allosteric); located in cytosol
3. H+ + N-carbamoyl-L-aspartate <=> (S)-dihydroorotate + H2O (EC 3.5.2.3)
   enzyme: dihydroorotase [Escherichia coli], encoded by pyrC (b1062); cofactors: Zn2+; located in cytosol
   enzyme: dihydrooratase [Saccharomyces cerevisiae], encoded by URA4 (YLR420W)
   enzyme: dihydroorotase [Homo sapiens], encoded by CAD (P27708); located in cytoplasm
   enzyme: dihydroorotase [Bacillus subtilis], encoded by pyrC (BSU15500)
4. an electron-transfer quinone [out] + (S)-dihydroorotate => an electron-transfer quinol [out] + orotate (EC 1.3.5.2)
   enzyme: dihydroorotate dehydrogenase [Arabidopsis thaliana], encoded by PYRD (At5g23300)
   enzyme: dihydroorotate dehydrogenase [Escherichia coli], encoded by pyrD (b0945); cofactors: FMN; inhibited by orotate (competitive); located in cytosol, inner membrane (sensu Gram-negative Bacteria)
5. 5-phospho-α-D-ribose 1-diphosphate + orotate <=> orotidine 5'-phosphate + diphosphate (EC 2.4.2.10)
   enzyme: orotate phosphoribosyltransferase [Saccharomyces cerevisiae], encoded by URA5 (YML106W), URA10 (YMR271C)
   enzyme: orotate phosphoribosyltransferase [Escherichia coli], encoded by pyrE (b3642); cofactors: Mg2+; located in cytosol
   enzyme: orotate phosphoribosyltransferase [Bacillus subtilis], encoded by pyrE (BSU15560)
   enzyme: orotate phosphoribosyltransferase [Arabidopsis thaliana], encoded by PYRE-F (At3g54470)
6. orotidine 5'-phosphate + H+ => UMP + CO2 (EC 4.1.1.23)
   enzyme: orotidine-5'-phosphate decarboxylase [Arabidopsis thaliana], encoded by PYRE-F (At3g54470)
   enzyme: orotidine-5'-phosphate decarboxylase [Escherichia coli], encoded by pyrF (b1281); inhibited by 6-phosphonouridine 5'-monophosphate (competitive); located in cytosol
   enzyme: orotidine-5'-phosphate decarboxylase [Saccharomyces cerevisiae], encoded by URA3 (YEL021W); inhibited by 1-(5'-phospho-β-D-ribofuranosyl)barbiturate
   enzyme: orotidine 5'-phosphate decarboxylase [Bacillus subtilis], encoded by pyrF (BSU15550)

Genes (22): CAD, pyrAA, pyrAB, URA2, carB, carA, CPA1, CPA2, pyrBI, AT3G20330, pyrB, pyrI, pyrC, URA4, PYRD, pyrD, URA5, pyrE, URA10, PYRE-F, pyrF, URA3

The pathway described above is: UMP biosynthesis I

Identifier: PWY-5686
Synonyms: uridine-5'-phosphate biosynthesis I; de novo biosynthesis of uridine-5'-phosphate I; de novo biosynthesis of uridine-5'-monophosphate I
Pathway class: UMP Biosynthesis
Part of: superpathway of pyrimidine ribonucleotides de novo biosynthesis; superpathway of pyrimidine deoxyribonucleotides de novo biosynthesis
Linked pathways: UMP -> UTP and CTP de novo biosynthesis; L-aspartate -> L-aspartate biosynthesis; L-glutamine -> L-glutamine biosynthesis I
Expected taxonomic range: Eukaryota; Bacteria
Key reactions: dihydroorotate dehydrogenase
References: PMID 2876681, 9878395, 12369616, 8619816, 8041358, 16024685, 7579161, 22474184, 9576794, 16669783

Summary:
General Background

Pyrimidine and purine nucleoside triphosphates are the activated precursors of DNA and RNA. The pyrimidine deoxyribonucleoside triphosphates dCTP and dTTP are incorporated into DNA while the ribonucleoside triphosphates CTP and UTP are incorporated into RNA. In addition, their diphosphates form activated derivatives of other molecules, such as UDP-α-D-glucose, CMP-3-deoxy-α-D-manno-octulosonate and dTDP-α-D-fucopyranose, for use in biosynthesis of polysaccharides, glycoproteins and phospholipids [PMID 9576794, 12369616, 16024685, 16669783].

In addition to de novo biosynthesis, salvage pathways reutilize exogenous free bases and nucleosides and some of the resulting pyrimidine nucleotides can enter the de novo biosynthesis pathways (see pyrimidine ribonucleosides salvage I, pyrimidine nucleobases salvage I and pyrimidine deoxyribonucleosides salvage). The de novo biosynthetic pathways consume relatively large amounts of high energy phosphate and reducing power, and thus organisms prefer to use salvage pathways when possible. However, the de novo biosynthetic pathways are necessary when exogenous precursors are limiting. In order to conserve resources, the de novo pathways are regulated both by allosteric enzymes and at the gene expression level. These essential, evolutionarily conserved biosynthetic and salvage pathways are found in both prokaryotes and eukaryotes.

The pyrimidine nucleotide de novo biosynthetic pathway derives in part from the central metabolic precursors oxaloacetate and D-ribose 5-phosphate. L-aspartate, a precursor of pyrimidine ribonucleotides, is derived from oxaloacetate, which is generated in the TCA cycle.

About This Pathway

The de novo pyrimidine nucleotide biosynthetic pathway converts hydrogen carbonate, L-glutamine, L-aspartate and 5-phospho-α-D-ribose 1-diphosphate (PRPP) to UMP (uridine 5'-monophosphate), a pyrimidine nucleotide that can be subsequently converted to all other pyrimidine nucleotides (see UTP and CTP de novo biosynthesis).

The first enzyme, carbamoyl phosphate synthetase, forms carbamoyl-phosphate which is not only an intermediate of pyrimidine synthesis but also a precursor for the synthesis of amino acids such as L-arginine, L-citrulline and L-canavanine.

The next step, catalyzed by aspartate transcarbamylase, is the condensation of carbamoyl-phosphate with L-aspartate forming N-carbamoyl-L-aspartate [PMID 8041358], which is cyclized to (S)-dihydroorotate, the first intermediate that contains a pyrimidine ring. (S)-dihydroorotate is oxidized to orotate by dihydroorotate dehydrogenase.

The final two steps, the condensation of orotate with PRPP forming orotidine 5'-phosphate (OMP) followed by the decarboylation of OMP to UMP, are carried out by the enzymes orotate phosphoribosyltransferase and orotidine-5'-phosphate decarboxylase. The last step is considered the rate-limiting step of the overall de novo biosynthesis of pyrimidine nucleotides [PMID 7579161].

In plants, the two initial enzymatic reactions of this pathway occur in the plastids, while all of the remaining reactions occur in the cytosol and mitochondria [PMID 22474184]. This implies that N-carbamoyl-L-aspartate must be exported from the plastids. A plastidic nucleobase transporter specific for uracil (a precursor for pyrimidine salvage pathways) has been reported [PMID 22474184]. Since the reaction catalyzed by dihydroorotate dehydrogenase occurs in the mitochondria, transporters for both (S)-dihydroorotate and orotate must exist, although they have not been identified yet.

The de novo biosynthesis of pyrimidine nucleotides appears to be one of the most ancient biochemical pathways as it is evolutionary conserved in all species. Although the enzymatic steps in this pathway are conserved throughout all organisms, some differences in the enzymes do exist. For example, in plants and bacteria the three steps leading from carbamoyl-phosphate to orotate are catalyzed by three different proteins, while in mammals they are catalyzed by the single multifunctional CAD protein [PMID 8619816]. The last two steps of the pathway are carried out by a bi-functional enzyme (UMP synthase) in plants and animals [PMID 2876681, 7579161, 9878395] whereas bacteria express two separate proteins for that purpose.
